Compound: D-Alanine
KEGG compound C00133
Also called: D-2-Aminopropionic acid; D-Ala

[Properties]
  Formula: C3H7NO2
  Exact mass: 89.0477
  Mol weight: 89.09

[Reactions]
  D-Alanine + Acetyl-CoA <=> 2-Amino-4-oxopentanoic acid + CoA (R00399, EC 2.3.1.263)
  L-Alanine <=> D-Alanine (R00401, EC 5.1.1.1)
  Pyridoxamine phosphate + Pyruvate <=> Pyridoxal phosphate + D-Alanine (R01147)
  D-Alanine + 2-Oxoglutarate <=> Pyruvate + D-Glutamate (R01148, EC 2.6.1.21)
  D-Alanine + L-Glutamine <=> Ammonia + gamma-L-Glutamyl-D-alanine (R01149, EC 2.3.2.14)
  ATP + 2 D-Alanine <=> ADP + Orthophosphate + D-Alanyl-D-alanine (R01150, EC 6.3.2.4)
  5,10-Methylenetetrahydrofolate + D-Alanine + H2O <=> Tetrahydrofolate + 2-Methylserine (R01225, EC 2.1.2.7)
  D-Amino acid + Pyruvate <=> 2-Oxo acid + D-Alanine (R01344, EC 2.6.1.21)
  ATP + D-Alanine + Poly(ribitol phosphate) <=> AMP + Diphosphate + O-D-Alanyl-poly(ribitol phosphate) (R02718, EC 6.1.1.13)
  ATP + D-Alanine + Alanyl-poly(glycerolphosphate) <=> ADP + Orthophosphate + D-Alanyl-alanyl-poly(glycerolphosphate) (R04369, EC 6.3.2.16)
  UDPMurNAc(oyl-L-Ala-D-gamma-Glu-L-Lys-D-Ala-D-Ala) + H2O <=> UDP-N-acetylmuramoyl-L-alanyl-D-glutamyl-L-lysyl-D-alanine + D-Alanine (R04611, EC 3.4.17.8)
  D-Alanine + H2O + Oxygen <=> Pyruvate + Ammonia + Hydrogen peroxide (R05861, EC 1.4.3.19, 1.4.3.3)
  D-Alanyl-D-alanine + H2O <=> 2 D-Alanine (R07651, EC 3.4.13.22)
  UDP-N-acetylmuramoyl-L-alanyl-D-glutamyl-6-carboxy-L-lysyl-D-alanyl-D-alanine + H2O <=> UDP-N-acetylmuramoyl-L-alanyl-D-gamma-glutamyl-meso-2,6-diaminopimeloyl-D-alanine + D-Alanine (R08850, EC 3.4.17.8)
  D-Alanine + (R)-Lactate + ATP <=> D-Alanyl-(R)-lactate + ADP + Orthophosphate (R09588, EC 6.1.2.1)
  D-Alanine + D-Serine + ATP <=> D-Alanyl-D-serine + ADP + Orthophosphate (R09595, EC 6.3.2.35)
  Wall teichoic acid + n H2O <=> Wall teichoic acid + n D-Alanine (R11965, EC 3.1.1.103)
  UDP-2-acetamido-4-amino-2,4,6-trideoxy-alpha-D-glucose + D-Alanine <=> UDP-2-acetamido-4-(D-alanylamino)-2,4,6-trideoxy-alpha-D-glucopyranose + H2O (R12557)
  ATP + D-Alanine + G13185 <=> AMP + Diphosphate + G13186 (R12812, EC 6.1.1.13)
  ATP + D-Alanine + alpha-Glycosylated WTA <=> AMP + Diphosphate + G13180 (R12863, EC 6.1.1.13)
  ATP + D-Alanine + beta-Glycosylated WTA <=> AMP + Diphosphate + G13171 (R12867, EC 6.1.1.13)
  ATP + D-Alanine + alpha-O-GlcNAcylated WTA <=> AMP + Diphosphate + G13175 (R12871, EC 6.1.1.13)
  ATP + D-Alanine + beta-O-GlcNAcylated WTA <=> AMP + Diphosphate + G13177 (R12873, EC 6.1.1.13)
  ATP + D-Alanine + G13178 <=> AMP + Diphosphate + G13179 (R12875, EC 6.1.1.13)
  ATP + D-Alanine + G13192 <=> AMP + Diphosphate + G13193 (R12904, EC 6.1.1.13)

[Pathways]
  D-Amino acid metabolism (map00470)
  Peptidoglycan biosynthesis (map00550)
  Teichoic acid biosynthesis (map00552)
  Metabolic pathways (map01100)
  Vancomycin resistance (map01502)
  Cationic antimicrobial peptide (CAMP) resistance (map01503)
  Taste transduction (map04742)

[Classification]
  Compounds with biological roles > Peptides > Amino acids > Other amino acids

[Cross-references]
  CAS: 338-69-2
  PubChem: 3433
  ChEBI: 15570
  KNApSAcK: C00019654
  PDB-CCD: DAL[PDBj]
  J-GLOBAL: J9.190A
